Other reactions (part 19 of 36)

ModelSEED model template for human. Each reaction is followed by the functional roles that bring it into a model.

Sucrose + Levan n <=> beta-D-Glucose + 6,6-kestotetraose (rxn20032; gapfilling)
2 GSH + 2,5-DCHQ <=> H+ + Cl- + Oxidized glutathione + Chloroquinol (rxn20043; gapfilling)
O2 + Chloroquinol => H+ + 5-chlorocarbonyl-4-hydroxy-penta-2,4-dienate (rxn20044; gapfilling)
ATP + CoA + Linolenate => PPi + AMP + alpha-Linolenoyl-CoA (rxn20045; gapfilling)
H2O + Triacylglycerols <=> 1,2-Diacyl-sn-glycerol + Carboxylates (rxn20047; gapfilling)
H2O + Tributyrin <=> H+ + Butyrate + 1,2-dibutyrin (rxn20048; gapfilling)
ACYL-COA + ETF-Oxidized <=> D2-ENOYL-COA + ETF-Reduced (rxn20050; gapfilling)
H2O + 2 NAD + Long-chain-alcohols <=> 2 NADH + 3 H+ + Long-Chain-Carboxylates (rxn20051; gapfilling)
O2 + Long-chain-alcohols <=> H2O2 + Long-Chain-Aldehydes (rxn20052; gapfilling)
H2O + NAD + Long-Chain-Aldehydes <=> NADH + 2 H+ + Long-Chain-Carboxylates (rxn20053; gapfilling)
NADP + CoA + Long-Chain-Aldehydes <=> NADPH + H+ + Fatty-Acyl-CoA (rxn20054; gapfilling)
Acetyl-CoA + L-Lysine => CoA + H+ + N6-acetyl-L-lysine (rxn20056; gapfilling)
ATP + L-Lysine + LYS-tRNAs <=> PPi + AMP + H+ + Charged-LYS-tRNAs (rxn20058; gapfilling)
NAD + L-Lysine => NADH + NH3 + 2 H+ + delta1-Piperideine-6-L-carboxylate (rxn20059; gapfilling)
L-Lysine + Acetylphosphate <=> Phosphate + H+ + N6-acetyl-L-lysine (rxn20060; gapfilling)
2-Acylglycero-Phosphocholines <=> 2-Lysophosphatidylcholines (rxn20062; gapfilling)
H2O + 2-Acylglycero-Phosphocholines <=> Glycerophosphocholine + Carboxylates (rxn20063; gapfilling)
H+ + Charged-LYS-tRNAs + L-1-PHOSPHATIDYL-GLYCEROL <=> 3-Phosphatidyl-1'-(3'-O-L-lysyl)glycerol + LYS-tRNAs (rxn20065; gapfilling)
L-Malate + Quinones <=> Oxaloacetate + Reduced-Quinones (rxn20069; gapfilling)
H2O + 3-Oxopropanoate + NAD-P-OR-NOP <=> 2 H+ + Malonate + NADH-P-OR-NOP (rxn20160; gapfilling)
H2O + Maltose => 2 beta-D-Glucose (rxn20163; gapfilling)
H2O + Maltotetraose => beta-D-Glucose + Amylotriose (rxn20164; gapfilling)
Phosphate + Maltose => beta-D-Glucose + beta-D-Glucose 1-phosphate (rxn20166; gapfilling)
NADP + D-Mannitol <=> NADPH + H+ + D-Fructose (rxn20173; gapfilling)
NAD + D-Mannitol <=> NADH + H+ + D-Fructose (rxn20174; gapfilling)
D-Mannitol + Cytochromes-C-Oxidized => 2 H+ + D-Fructose + Cytochromes-C-Reduced (rxn20175; gapfilling)
ATP + MANNOSE => ADP + H+ + D-mannose-6-phosphate (rxn20176; gapfilling)
MANNOSE <=> D-Fructose (rxn20180; gapfilling)
CoA + BCAA-dehydrogenase-2MB-DH-lipoyl => 2-Methylbutyryl-CoA + BCAA-dehydrogenase-DH-lipoyl (rxn20183; gapfilling)
H2O + methenyl-tetrahydrosarcinapterin <=> H+ + 5-formyl-H4SPT (rxn20184; gapfilling)
H2O + protein-L-glutamate-O4-methyl-ester <=> H+ + Methanol + Protein-Glutamates (rxn20185; gapfilling)
Cytochromes-B + Red-Menaquinol-8-Oxidoreductases <=> Cytochromes-B-Reduced + Ox-Menaquinone-8-Oxidoreductases (rxn20186; gapfilling)
5-Methyl-H4SPT + Oxidized-Factor-F420 <=> 5,10-Methylene-H4SPT + Reduced-Factor-F420 (rxn20187; gapfilling)
O2 + H+ + Methane + NADH-P-OR-NOP <=> H2O + Methanol + NAD-P-OR-NOP (rxn20189; gapfilling)
Tetrahydrofolate + Methylated-corrinoid-Fe-S-Proteins <=> 5-Methyltetrahydrofolate + Corrinoid-Fe-S-proteins (rxn20191; gapfilling)
5-Methyl-H4MPT + Oxidized-Factor-F420 <=> 5,10-Methylenetetrahydromethanopterin + Reduced-Factor-F420 (rxn20192; gapfilling)
ATP + L-Methionine + MET-tRNAs <=> PPi + AMP + H+ + Charged-MET-tRNAs (rxn20194; gapfilling)
10-Formyltetrahydrofolate + L-methionyl-tRNAfmet <=> H+ + Tetrahydrofolate + N-formyl-L-methionyl-tRNAfmet (rxn20195; gapfilling)
Methanol + tetrahydrosarcinapterin <=> H2O + 5-Methyl-H4SPT (rxn20196; gapfilling)
H2O + N-Methyl-L-glutamate + Acceptor <=> L-Glutamate + Formaldehyde + Donor-H2 (rxn20200; gapfilling)
CO2 + BCAA-dehydrogenase-2MB-DH-lipoyl => H+ + 3MOP + BCAA-dehydrogenase-lipoyl (rxn20203; gapfilling)
8 H+ + N2 + Reduced-nitrogen-reductases <=> 2 NH3 + H2 + Oxidized-nitrogen-reductases (rxn20205; gapfilling)
GTP + CPD-8630 <=> PPi + H+ + CPD-8631 (rxn20213; gapfilling)
H+ + 5,10-Methylene-H4SPT + Oxidized-Factor-F420 <=> methenyl-tetrahydrosarcinapterin + Reduced-Factor-F420 (rxn20214; gapfilling)
Methyl CoM + tetrahydrosarcinapterin <=> CoM + 5-Methyl-H4SPT (rxn20216; gapfilling)
D-glucose-6-phosphate <=> Inositol 3-phosphate (rxn20219; gapfilling)
NAD + L-Inositol <=> NADH + H+ + 1-Keto-D-chiro-inositol (rxn20220; gapfilling)
O2 + L-Inositol => H2O + H+ + GLUCURONATE (rxn20221; gapfilling)
1-Keto-D-chiro-inositol => H2O + DKDI (rxn20222; gapfilling)
Lauroyl-KDO2-lipid IV(A) + Myristoyl-ACPs <=> kdo2-lipid a + ACP (rxn20223; gapfilling)
KDO2-(palmitoleoyl)-lipid IVA + Myristoyl-ACPs <=> ACP + cold adapted KDO(2)-lipid (A) (rxn20225; gapfilling)
H2O + N-Acetyl-D-glucosamine <=> Acetate + GLUM (rxn20227; gapfilling)
H2O + NAD + N-acetyl-alpha-D-glucosamine <=> NADH + 2 H+ + N-Acetyl-D-glucosaminate (rxn20228; gapfilling)
O2 + Neu5Ac + Donor-H2 <=> H2O + NeuNGc + Acceptor (rxn20229; gapfilling)
H2O + Phosphoenolpyruvate + N-acetyl-beta-D-mannosamine => Phosphate + Neu5Ac (rxn20230; gapfilling)
NAD + CPD-1109 <=> NADH + H+ + CPD-154 (rxn20232; gapfilling)
ATP + CPD-1109 <=> ADP + H+ + CPD-841 (rxn20233; gapfilling)
H2O + CPD-624 <=> Phosphate + CPD-1119 (rxn20234; gapfilling)
H2O + N-formyl-L-glutamate <=> L-Glutamate + Formate (rxn20235; gapfilling)
H2O + N-sulfo-D-glucosamine => Sulfate + GLUM (rxn20237; gapfilling)
UDP-N-acetylglucosamine + Undecaprenyl-diphospho-N-acetylmuramoyl-L-alanyl-D-glutamyl-meso-2-6-diaminopimeloyl-D-alanyl-D-alanine <=> UDP + H+ + GlcNAc-(1->4)-MurNAc-pentapeptide-diphosphoundecaprenol (rxn20238; gapfilling)
NADH + H+ + Ubiquinones <=> NAD + Ubiquinols (rxn20240; gapfilling)
NADH + H+ + Menadione => NAD + Menadiol (rxn20262; gapfilling)
ATP + N-acetyl-beta-D-mannosamine => ADP + H+ + N-Acetylmannosamine 6-phosphate (rxn20272; gapfilling)
H2O + Niacin + Oxidized-cytochromes <=> 2 H+ + 6-Hydroxynicotinate + Reduced-cytochromes (rxn20273; gapfilling)
Niacin + UDP-GLUCOSE <=> UDP + N-Glucosylnicotinate (rxn20275; gapfilling)
H2O + Nicotine + Acceptor <=> (S)-6-Hydroxynicotine + Donor-H2 (rxn20276; gapfilling)
Nitrate + Reduced-cytochromes <=> Nitrite + Oxidized-cytochromes (rxn20277; gapfilling)
H2O + Nitrite + NAD-P-OR-NOP <=> 2 H+ + Nitrate + NADH-P-OR-NOP (rxn20279; gapfilling)
H2O + Nitrite + Acceptor <=> Nitrate + Donor-H2 (rxn20280; gapfilling)
H2O + Nitrous oxide + 2 Cytochromes-C-Oxidized <=> 2 H+ + 2 NO + 2 Cytochromes-C-Reduced (rxn20282; gapfilling)
H2O + 3-cyanopyridine <=> Nicotinamide (rxn20285; gapfilling)
H+ + Nitrite + Cytochromes-C-Reduced => H2O + NO + Cytochromes-C-Oxidized (rxn20286; gapfilling)
H2O + ATP + 7 H+ + N2 + 6 Reduced-flavodoxins => ADP + Phosphate + 2 NH3 + 6 Oxidized-flavodoxins (rxn20288; gapfilling)
16 H2O + 16 ATP + N2 + 8 Reduced-ferredoxins => 16 ADP + 16 Phosphate + 2 NH3 + 6 H+ + H2 + 8 Oxidized-ferredoxins (rxn20289; gapfilling)
H+ + NADH-P-OR-NOP + Quinones <=> NAD-P-OR-NOP + Reduced-Quinones (rxn20291; gapfilling)
ATP + Ribonucleoside-Diphosphates <=> ADP + Ribonucleoside-Triphosphates (rxn20458; gapfilling)
H2O + Nucleoside-Diphosphates <=> Phosphate + 2 H+ + Nucleoside-Monophosphates (rxn20462; gapfilling)
ATP + H+ + Nucleoside-Monophosphates <=> ADP + Nucleoside-Diphosphates (rxn20463; gapfilling)
Deoxy-Ribonucleosides + Nucleotides <=> Deoxy-Ribonucleoside-Monophosphates + Nucleosides (rxn20464; gapfilling)
H2O + Dinucleotide-Nucleic-Acid <=> 2 H+ + 2 Nucleoside-Monophosphates (rxn20467; gapfilling)
ATP + Nucleoside-Monophosphates <=> AMP + 5'-Phosphonucleoside 3'-diphosphate (rxn20468; gapfilling)
O2 + 2 o-Aminophenol + Acceptor <=> 2 H2O + Isophenoxazine + Donor-H2 (rxn20469; gapfilling)
O2 + 2-Octaprenyl3-methyl-6-methoxy- 1,4-benzoquinol + Donor-H2 <=> H2O + 2-Octaprenyl-3-methyl-5-hydroxy-6-methoxy-1,4-benzoquinone + Acceptor (rxn20472; gapfilling)
H2O + Benzoyl-CoA + Oxidized-ferredoxins <=> 2 H+ + 4-Hydroxybenzoyl-CoA + Reduced-ferredoxins (rxn20482; gapfilling)
D-3-HYDROXYACYL-COA <=> L-3-HYDROXYACYL-COA (rxn20483; gapfilling)
4-(4-Deoxy-alpha-D-gluc-4-enuronosyl)-D-galacturonate => 2 5-keto-4-deoxyuronate (rxn20491; gapfilling)
Ornithine + 2-Oxo-carboxylates <=> L-Glutamate5-semialdehyde + Amino-Acids-20 (rxn20494; gapfilling)
Ornithine <=> NH3 + L-Proline (rxn20495; gapfilling)
Acetone + pyruvic oxime <=> Pyruvate + Acetoxime (rxn20497; gapfilling)
kdo2-lipid iva + Palmitoleoyl-ACPs <=> ACP + KDO2-(palmitoleoyl)-lipid IVA (rxn20500; gapfilling)
Phosphate + Oxaloacetate <=> Phosphoenolpyruvate + H2CO3 (rxn20508; gapfilling)
Acetyl-CoA + Peptides <=> CoA + N-ACETYLPEPTIDE (rxn20510; gapfilling)
O2 + 2-Oxoglutarate + Protein-L-Aspartates <=> CO2 + Succinate + Peptide-3-hydroxy-L-Aspartates (rxn20511; gapfilling)
O2 + L-Ascorbate + Protein-Glycines <=> H2O + Dehydroascorbate + CPD-8528 (rxn20516; gapfilling)
L-1-PHOSPHATIDYL-GLYCEROL + MDO-D-Glucoses <=> 1,2-Diacyl-sn-glycerol + MDO-6-Glycerophospho-D-Glucoses (rxn20524; gapfilling)
H2O + L-1-PHOSPHATIDYL-GLYCEROL-P <=> Phosphate + L-1-PHOSPHATIDYL-GLYCEROL (rxn20526; gapfilling)
H2O + phosphatidylglycerophosphate (1-18:1(9Z), 2-16:1) <=> Phosphate + 1-18:1-2-16:0-phosphatidylglycerol (rxn20527; gapfilling)
2 H2O + Phenylacetyl-CoA + Acceptor <=> CoA + 3 H+ + Benzoylformate + Donor-H2 (rxn20531; gapfilling)
CoA + H+ + Benzoylformate + Acceptor <=> CO2 + Benzoyl-CoA + Donor-H2 (rxn20534; gapfilling)
Aryl-Alcohol + UDP-GLUCOSE <=> UDP + Aryl-beta-D-Glucosides (rxn20535; gapfilling)
Phosphate + Phenol <=> H2O + Phenylphosphate (rxn20536; gapfilling)
ATP + L-Phenylalanine + PHE-tRNAs <=> PPi + AMP + 2 H+ + Charged-PHE-tRNAs (rxn20537; gapfilling)
O2 + L-Phenylalanine + TETRA-H-BIOPTERIN => L-Tyrosine + 4alpha-hydroxy-5,6,7,8-tetrahydrobiopterin (rxn20538; gapfilling)
H2O + Lecithin <=> H+ + Choline + L-PHOSPHATIDATE (rxn20542; gapfilling)
ATP + isocitrate-dehydrogenase <=> ADP + Iso-Cit (rxn20545; gapfilling)
Glycerol-3-phosphate + CDPDIACYLGLYCEROL <=> CMP + H+ + L-1-PHOSPHATIDYL-GLYCEROL-P (rxn20547; gapfilling)
Glycerol-3-phosphate + CDP-1,2-dipalmitoylglycerol => CMP + H+ + 1,2-dipalmitoyl-phosphatidylglycerol-phosphate (rxn20553; gapfilling)
H+ + L-1-PHOSPHATIDYL-SERINE <=> CO2 + L-1-PHOSPHATIDYL-ETHANOLAMINE (rxn20567; gapfilling)
L-Serine + CDPDIACYLGLYCEROL <=> CMP + H+ + L-1-PHOSPHATIDYL-SERINE (rxn20569; gapfilling)
H2O + L-PHOSPHATIDATE <=> Phosphate + 1,2-Diacyl-sn-glycerol (rxn20571; gapfilling)
H2O + dipalmitoyl phosphatidate <=> Phosphate + 1,2-dipalmitoylglycerol (rxn20572; gapfilling)
H2O + CPD-177 <=> Phosphate + L-1-phosphatidyl-inositols (rxn20577; gapfilling)
H2O + PHOSPHATIDYL-MYO-INOSITOL-45-BISPHOSPHA <=> Phosphate + CPD-1108 (rxn20580; gapfilling)
H2O + L-1-phosphatidyl-inositols <=> CPD-1115 + Carboxylates (rxn20582; gapfilling)
H2O + Lecithin <=> 2-Acylglycero-Phosphocholines + Fatty-Acids (rxn20584; gapfilling)
H2O + 1-16:0-2-18:2-phosphatidylcholine <=> H+ + Palmitate + 1-(9Z,12Z-octadecadienoyl)-sn-glycero-3-phosphocholine (rxn20585; gapfilling)
H2O + Lecithin <=> 2-Lysophosphatidylcholines + Fatty-Acids (rxn20588; gapfilling)
H2O + Lecithin <=> H+ + Phosphocholine + 1,2-Diacyl-sn-glycerol (rxn20590; gapfilling)
4 H2O + Phosphorylase-a <=> 4 Phosphate + Phosphorylase-b (rxn20593; gapfilling)
O2 + Alkyl-acyl-gly-P-EtOH-amines + Donor-H2 <=> 2 H2O + Acceptor + Alkyl-enyl-acyl-gly-P-EtOH-amines (rxn20594; gapfilling)
H2O + 5-Phosphopolynucleotides <=> Phosphate + Polynucleotide-Holder (rxn20603; gapfilling)
Acetyl-CoA + CPD-10464 <=> CoA + CPD-10465 (rxn20604; gapfilling)
UDP-galactose + PROCOLLAGEN-5-HYDROXY-L-LYSINE <=> UDP + H+ + PROCOLLAGEN-5-GALACTOSYLOXY-L-LYSINE (rxn20609; gapfilling)
PROCOLLAGEN-5-GALACTOSYLOXY-L-LYSINE + UDP-GLUCOSE <=> UDP + H+ + 1,2-D-Glucosyl-5-D-(galactosyloxy)-L-lysine-procollagen (rxn20610; gapfilling)
O2 + 2-Oxoglutarate + PROCOLLAGEN-L-LYSINE <=> CO2 + Succinate + PROCOLLAGEN-5-HYDROXY-L-LYSINE (rxn20611; gapfilling)
2 GSH + Ox-Glutaredoxins <=> Oxidized glutathione + Red-Glutaredoxins (rxn20612; gapfilling)
2 GSH + Protein-Disulfides <=> Oxidized glutathione + Protein-Dithiols (rxn20613; gapfilling)
O2 + Progesterone + Donor-H2 <=> H2O + 11alpha-Hydroxyprogesterone + Acceptor (rxn20614; gapfilling)
O2 + Progesterone + Donor-H2 <=> H2O + Testosterone acetate + Acceptor (rxn20615; gapfilling)
ATP + L-Proline + PRO-tRNAs <=> PPi + AMP + 2 H+ + Charged-PRO-tRNAs (rxn20616; gapfilling)
ATP + NADPH + L-Glutamate + H+ <=> NADP + ADP + Phosphate + L-Glutamate5-semialdehyde (rxn20617; gapfilling)
Propionyl-CoA + ETF-Oxidized <=> Acrylyl-CoA + ETF-Reduced (rxn20618; gapfilling)
2 O2 + Arachidonate + Donor-H2 <=> H2O + Prostaglandin H2 + Acceptor (rxn20620; gapfilling)
H2O + Protein-L-Arginines <=> NH3 + PROTEIN-L-CITRULLINE (rxn20621; gapfilling)
H2O + O2 + Protein-L-lysine <=> NH3 + H2O2 + CPD-8649 (rxn20622; gapfilling)
H2O + Protein-tyrosine-phosphates <=> Phosphate + Protein-Tyrosines (rxn20623; gapfilling)
3-phosphoadenylylsulfate + Protein-Tyrosines <=> Adenosine 3-5-bisphosphate + H+ + Protein-tyrosine-O-sulfates (rxn20624; gapfilling)
L-Glutamate + 2-Oxo-3-hydroxy-4-phosphobutanoate <=> 2-Oxoglutarate + 4-(Phosphonooxy)-L-threonine (rxn20631; gapfilling)
CoA + Pyruvate + Oxidized-flavodoxins => CO2 + Acetyl-CoA + H+ + Reduced-flavodoxins (rxn20639; gapfilling)
O2 + Pyrogallol => 2 H+ + (2Z)-5-oxohex-2-enedioate (rxn20645; gapfilling)
L-Proline + NAD-P-OR-NOP <=> 2 H+ + 1-Pyrroline-2-carboxylate + NADH-P-OR-NOP (rxn20646; gapfilling)
L-Proline + NAD-P-OR-NOP <=> 2 H+ + 1-Pyrroline-5-carboxylate + NADH-P-OR-NOP (rxn20650; gapfilling)
CoA + Pyruvate + Oxidized-ferredoxins => CO2 + Acetyl-CoA + H+ + Reduced-ferredoxins (rxn20651; gapfilling)
H+ + 2-Oxo-carboxylates <=> CO2 + Aldehydes (rxn20652; gapfilling)
NADPH + Quinones <=> NADP + Semiquinones (rxn20657; gapfilling)
O2 + L-Aspartate + Glycerone-phosphate => 2 H2O + Phosphate + H2O2 + H+ + Quinolinate (rxn20662; gapfilling)
Acetyl-CoA + (S)-5-Amino-3-oxohexanoate <=> Acetoacetate + 3-Aminobutanoyl-CoA (rxn20665; gapfilling)
L-Methionine + 2-Oxo-carboxylates <=> 4-methylthio 2-oxobutyrate + Amino-Acids-20 (rxn20668; gapfilling)
3 H2O + 2 S <=> 4 H+ + Sulfite + H2S (rxn20671; gapfilling)
Ureidoglycolate + NAD-P-OR-NOP <=> H+ + Oxalurate + NADH-P-OR-NOP (rxn20672; gapfilling)
H+ + H2S + ETR-Quinones <=> S + ETR-Quinols (rxn20673; gapfilling)
NADH + Cu2+ => NAD + H+ + Cu(I) (rxn20675; gapfilling)
Sulfite + Trithionate + Donor-H2 <=> H2S2O3 + Acceptor (rxn20677; gapfilling)
NADPH + H+ + 1,2,3-propanetriol 1,3-dinitrate <=> NADP + Nitrite + 1-mononitroglycerin (rxn20679; gapfilling)
NADPH + 3 H+ + 2 1,2,3-propanetriol 1,2-dinitrate <=> NADP + 2 Nitrite + 2-mononitroglycerol + 1-mononitroglycerin (rxn20681; gapfilling)
1-Octanol + Acceptor <=> 1-Octanal + Donor-H2 (rxn20682; gapfilling)
H2O + 7-mercaptoheptanoic acid => 3 H+ + H2S + 7-oxoheptanoic acid (rxn20684; gapfilling)
NAD + D-threo-Isocitric acid <=> NADH + H+ + Oxalosuccinate (rxn20685; gapfilling)
H+ + 2-(sulfomethyl)thiazolidine-4-carboxylic acid + Donor-H2 <=> sulfoethylcysteine + Acceptor (rxn20686; gapfilling)
O2 + H+ + 3-Hydroxybenzoyl-CoA => CoA + Gentisate (rxn20693; gapfilling)
3 H+ + Nitrate + Cytochromes-C-Reduced => H2O + Nitrite + Cytochromes-C-Oxidized (rxn20694; gapfilling)
O2 + 2 Sulfate + 6 H+ + 2 PbS <=> 2 H2O + 2 H2S + 2 Anglesite (rxn20697; gapfilling)
Cyclohexa-1,5-dienecarbonyl-CoA + Donor-H2 <=> Cyclohex-1-ene-1-carboxyl-CoA + Acceptor (rxn20701; gapfilling)
Cyclohexane-1-carboxyl-CoA + Acceptor <=> Cyclohex-1-ene-1-carboxyl-CoA + Donor-H2 (rxn20703; gapfilling)
Glyceraldehyde3-phosphate + Oxidized-ferredoxins => 3-Phosphoglycerate + Reduced-ferredoxins (rxn20705; gapfilling)
H2O + 2,4,6-trioxoheptanoate => Acetate + H+ + Acetylpyruvate (rxn20707; gapfilling)
H2O + Adenosyl cobinamide <=> Adenosylcobyric acid + 1-Aminopropan-2-ol (rxn20710; gapfilling)
Acceptor + 4-nitrobenzyl alcohol <=> 4-nitrobenzaldehyde + Donor-H2 (rxn20712; gapfilling)
H2O + NAD + 4-nitrobenzaldehyde <=> NADH + 2 H+ + 4-Nitrobenzoic acid (rxn20713; gapfilling)
2 H+ + 4-Nitrobenzoic acid + 2 NADH-P-OR-NOP <=> H2O + 4-hydroxylaminobenzoate + 2 NAD-P-OR-NOP (rxn20714; gapfilling)
N-acetyl-beta-D-mannosamine <=> N-Acetyl-beta-D-glucosamine (rxn20718; gapfilling)
H2O + NAD + Alcohols <=> NADH + H+ + Alkyl-Hydro-Peroxides (rxn20719; gapfilling)
NADH + O2 + H+ + 5-hydroxyadamantan-2-one <=> H2O + NAD + 1-hydroxy-4-oxahomoadamantan-5-one (rxn20721; gapfilling)
NADH + O2 + H+ + 4-oxahomoadamantan-5-one <=> H2O + NAD + 1-hydroxy-4-oxahomoadamantan-5-one (rxn20723; gapfilling)
H2O + Deethylatrazine <=> H+ + Cl- + 2-hydroxy-4-isopropylamino-6-amino-s-triazine (rxn20727; gapfilling)
H+ + monomethyl proline + Demethylated-methyl-acceptors <=> L-Proline + Methylated-methyl-acceptors (rxn20731; gapfilling)
H2O + Thiocyanate <=> H+ + H2S + Cyanate (rxn20733; gapfilling)
H+ + Chloroform <=> Cl- + Dichloromethane (rxn20735; gapfilling)
H+ + Dichloromethane <=> Cl- + Methyl chloride (rxn20736; gapfilling)
ATP + CoA + 2-Oxo-delta3-4,5,5-trimethylcyclopentenylacetate => PPi + AMP + 2-Oxo-delta3-4,5,5-trimethylcyclopentenylacetyl-CoA (rxn20741; gapfilling)
NADPH + O2 + H+ + 2-Oxo-delta3-4,5,5-trimethylcyclopentenylacetyl-CoA => H2O + NADP + 5-hydroxy-3,4,4-trimethyl-delta2-pimelyl-CoA-delta-lactone (rxn20742; gapfilling)
H+ + Phenylmercury acetate <=> Acetate + Hg2+ + Benzene (rxn20744; gapfilling)
Fumarate + Menaquinols <=> Succinate + Menaquinones (rxn20745; gapfilling)
4,4a-dihydroxy-dihydro-dibenzo-p-dioxin <=> 2,2',3-Trihydroxydiphenylether (rxn20766; gapfilling)
2 O2 + 2 NO + NADH-P-OR-NOP <=> H+ + 2 Nitrate + NAD-P-OR-NOP (rxn20769; gapfilling)
FAD + 2 H+ + 2 e- <=> FADH2 (rxn20770; gapfilling)
2 e- + FeS-Proteins <=> FeS-Proteins-Reduced (rxn20771; gapfilling)
H2O + NAD + CRPB-all-trans-Retinol <=> NADH + 4 H+ + Tretin M (rxn20773; gapfilling)
Retinol + ACYL-COA <=> CoA + All-trans-Retinyl-Esters (rxn20775; gapfilling)
L-Rhamnose <=> L-Rhamnulose (rxn20777; gapfilling)
ATP + RIBOSE => ADP + H+ + ribose-5-phosphate (rxn20780; gapfilling)
H2O + Deoxy-Ribonucleoside-Diphosphates + Ox-Thioredoxin <=> Red-Thioredoxin + Ribonucleoside-Diphosphates (rxn20781; gapfilling)
4 H+ + CDP + Oxidized-NrdH-Proteins => H2O + dCDP + Reduced-NrdH-Proteins (rxn20782; gapfilling)
2 H+ + Reduced-flavodoxins + Ribonucleoside-Triphosphates <=> H2O + Deoxy-Ribonucleoside-Triphosphates + Oxidized-flavodoxins (rxn20783; gapfilling)
H2O + NADP + RIBOSE <=> NADPH + 2 H+ + D-Ribonate (rxn20784; gapfilling)
RIBOSE <=> D-Ribulose (rxn20785; gapfilling)
ATP + Ribonucleotides <=> PPi + AMP (rxn20790; gapfilling)
ATP + L-Aspartate + O-ureidohomoserine => PPi + AMP + H+ + canavaninosuccinate (rxn20795; gapfilling)
Acetyl-CoA + UDP-4-amino-4,6-dideoxy-N-acetyl-beta-L-altrosamine => CoA + H+ + UDP-2,4-bis(acetylamino)-2,4,6-trideoxy-beta-L-altropyranose (rxn20797; gapfilling)
H2O + UDP-2,4-bis(acetylamino)-2,4,6-trideoxy-beta-L-altropyranose => UDP + H+ + 2,4-bis(acetylamino)-2,4,6-trideoxy-beta-L-altropyranose (rxn20798; gapfilling)
H2O + Phosphoenolpyruvate + 2,4-bis(acetylamino)-2,4,6-trideoxy-beta-L-altropyranose => Phosphate + Pseudaminic acid (rxn20799; gapfilling)
2-Amino-4-hydroxy-6-hydroxymethyl-7-8-dihydropteridinediphosphate + 4-(beta-D-ribofuranosyl)aminobenzene-5'-phosphate => PPi + 7,8-H2pterin-6-yl-methyl-4-(beta-D-ribofuranosyl)aminobenzene 5'-phosphate (rxn20800; gapfilling)
PRPP + 7,8-H2pterin-6-ylmethyl-l-(4-aminophenyl)-1-deoxy-D-ribitol <=> PPi + 7,8-H2pterin-6-ylmethyl-l-(4-aminophenyl)-1-deoxy-5-[1-alpha -D- ribofuranosyl 5-phosphate]-D-ribitol (rxn20803; gapfilling)
ATP + 7,8-H2pterin-6-ylmethyl-l-(4-aminophenyl)-1-deoxy-5-[1-alpha -D- ribofuranosyl 5-phosphate]-D-ribitol <=> AMP + 7,8-H2pterin-6-ylmethyl-l-(4-aminophenyl)-1-deoxy-5-[1-alpha -D- ribofuranosyl triphosphate]-D-ribitol (rxn20804; gapfilling)
(S)-2-Hydroxyglutarate + 7,8-H2pterin-6-ylmethyl-l-(4-aminophenyl)-1-deoxy-5-[1-alpha -D- ribofuranosyl triphosphate]-D-ribitol => PPi + demethylated 7,8-dihydromethanopterin (rxn20805; gapfilling)
S-Adenosyl-L-methionine + 3-oxooctanoyl-acp => H+ + 5-Methylthioadenosine + OOHL + ACP (rxn20811; gapfilling)
S-Adenosyl-L-methionine + 3-Oxohexanoyl-[acp] => H+ + 5-Methylthioadenosine + N-(3-Oxohexanoyl)homoserine lactone + ACP (rxn20812; gapfilling)
S-Adenosyl-L-methionine + Octanoyl-ACP => H+ + 5-Methylthioadenosine + ACP + AI-1-2 (Vibrio fischeri) (rxn20813; gapfilling)
S-Adenosyl-L-methionine + Beta-3-hydroxybutyryl-ACPs <=> H+ + 5-Methylthioadenosine + ACP + AI-1 (Vibrio harveyi) (rxn20814; gapfilling)
2 S-Adenosyl-L-methionine + demethylated 7,8-dihydromethanopterin => 2 S-Adenosyl-homocysteine + 7,8-Dihydromethanopterin (rxn20815; gapfilling)
7,8-Dihydromethanopterin + 2 Donor-H2 <=> 2 H+ + H4MPT + 2 Acceptor (rxn20816; gapfilling)
NH3 + H+ + 5-Dehydroquinate => 4 H2O + ABEE (rxn20819; gapfilling)
H2O + ADP ribose 1''-phosphate <=> Phosphate + ADPribose (rxn20820; gapfilling)
H2O + PHOSPHATIDYLINOSITOL-345-TRIPHOSPHATE <=> Phosphate + 1-PHOSPHATIDYL-1D-MYO-INOSITOL-34-BISPH (rxn20821; gapfilling)
ATP + L-seryl-SEC-tRNAs <=> ADP + O-phospho-L-seryl-tRNASecs (rxn20823; gapfilling)
2 H+ + Selenophosphate + O-phospho-L-seryl-tRNASecs <=> PPi + Charged-SEC-tRNAs (rxn20824; gapfilling)
H2O + N-(3-Oxohexanoyl)homoserine lactone <=> 3-Oxohexanoate + 2-Aminobutan-4-olide (rxn20825; gapfilling)
H2O + OOHL <=> 2-Aminobutan-4-olide + 3-oxooctanoate (rxn20826; gapfilling)
2-Oxopropanal + beta-D-Fructose 1,6-bisphosphate <=> Glyceraldehyde3-phosphate + 6-deoxy-5-ketofructose 1-phosphate (rxn20827; gapfilling)
enolaldehyde => 2-Oxopropanal (rxn20828; gapfilling)
H+ + Malonyl-CoA + Lignoceroyl-ACPs <=> CoA + CO2 + 3-oxo-cerotoyl-ACPs (rxn20830; gapfilling)
NADPH + H+ + 3-oxo-cerotoyl-ACPs <=> NADP + R-3-hydroxycerotoyl-ACPs (rxn20831; gapfilling)
R-3-hydroxycerotoyl-ACPs <=> H2O + Trans-D2-hexacos-2-enoyl-ACPs (rxn20832; gapfilling)
NADH + H+ + Trans-D2-hexacos-2-enoyl-ACPs <=> NAD + Cerotoyl-ACPs (rxn20833; gapfilling)
H2O + GTP => PPi + Formate + H+ + 7,8-dihydroneopterin 2',3'-cyclic phosphate (rxn20834; gapfilling)
L-Lactaldehyde + Oxidized-Factor-F420 <=> 2-Oxopropanal + Reduced-Factor-F420 (rxn20835; gapfilling)
Pyruvate + Formaldehyde + H+ => CO2 + Acetol (rxn20837; gapfilling)
H+ + 5-phosphomevalonate => H2O + CO2 + Isopentenyl phosphate (rxn20838; gapfilling)
O2 + 2 H+ + FADH2 + 2,4,6-Trichlorophenol <=> H2O + FAD + Cl- + 2,6-Dichlorohydroquinone (rxn20840; gapfilling)
O2 + H+ + FADH2 + 2,6-Dichlorohydroquinone <=> H2O + FAD + Cl- + 6-Chlorohydroxyquinol (rxn20841; gapfilling)
H2O + 5-chlorocarbonyl-4-hydroxy-penta-2,4-dienate <=> 2 H+ + Cl- + Maleylacetate (rxn20842; gapfilling)
Succinyl-CoA + 4-Methyl-3-oxoadipate <=> Succinate + 4-methyl-3-ketoadipyl-CoA (rxn20844; gapfilling)
Acetyl-CoA + (2S)-Methylsuccinyl-CoA <=> CoA + 4-methyl-3-ketoadipyl-CoA (rxn20845; gapfilling)
H+ + Cl- + 4-Carboxymethylenebut-2-en-4-olide <=> (+)-5-chloromuconolactone (rxn20846; gapfilling)
H+ + Cl- + 3-methyl-cis-dienelactone <=> 5-chloro-3-methyl-cis-dienelactone (rxn20847; gapfilling)
NAD + 2,4-dichlorotoluene dihydrodiol => NADH + H+ + 4,6-Dichloro-3-methylcatechol (rxn20851; gapfilling)
NAD + 2,5-dichlorotoluene dihydrodiol => NADH + H+ + 3,6-dichloro-4-methylcatechol (rxn20852; gapfilling)
NAD + 3,4-dichloro-6-methyl-cis-1,2-dihydro-1,2-dihydroxycyclohexa-3,5-diene => NADH + H+ + 3,4-dichloro-6-methylcatechol (rxn20853; gapfilling)
O2 + 3,6-dichloro-4-methylcatechol => 2 H+ + 2,5-dichloro-3-methyl-muconate (rxn20854; gapfilling)
O2 + 3,4-dichloro-6-methylcatechol => 2 H+ + 2,3-dichloro-5-methyl-muconate (rxn20855; gapfilling)
H+ + 2,5-dichloro-3-methyl-muconate <=> 2,5-dichloro-3-methyl-muconolactone (rxn20856; gapfilling)
2,3-dichloro-5-methyl-muconate <=> Cl- + 5-chloro-2-methyl-dienelactone (rxn20857; gapfilling)
H2O + 5-chloro-2-methyl-dienelactone => H+ + 5-chloro-2-methyl-maleylacetate (rxn20858; gapfilling)
2,5-dichloro-3-methyl-muconolactone <=> H+ + Cl- + 2-chloro-3-methyl-dienelactone (rxn20859; gapfilling)
2-Chlorophenol + Donor-H2 <=> H+ + Cl- + Phenol + Acceptor (rxn20864; gapfilling)
H+ + 2-chloro-4-fluoromuconate <=> 2-chloro-4-fluoromuconolactone (rxn20871; gapfilling)
H+ + F- + 4-Carboxymethylenebut-2-en-4-olide <=> 5-Fluoromuconolactone (rxn20872; gapfilling)
NADPH + O2 + H+ + 2-Chlorophenol => H2O + NADP + 3-Chlorocatechol (rxn20873; gapfilling)
NADPH + O2 + H+ + 3-Chlorophenol => H2O + NADP + 3-Chlorocatechol (rxn20874; gapfilling)
NADPH + O2 + H+ + 3-Chlorophenol => H2O + NADP + 4-Chlorocatechol (rxn20875; gapfilling)
O2 + H+ + FADH2 + 2,4,5-Trichlorophenol <=> H2O + FAD + Cl- + 2,5-Dichlorohydroquinone (rxn20878; gapfilling)
O2 + FADH2 + 2,5-DCHQ <=> H2O + FAD + 2 H+ + Cl- + 5-chlorohydroxyquinone (rxn20879; gapfilling)
Alkanes <=> Secondary-Alcohols (rxn20883; gapfilling)
Secondary-Alcohols <=> 2 H+ + LONG-CHAIN-KETONE (rxn20885; gapfilling)
2-hydroxy-5-chloromuconate <=> 2-oxopent-5-chloro-3-enoate (rxn20887; gapfilling)
H+ + 2-oxopent-5-chloro-3-enoate => CO2 + 2-oxo-5-chloro-4-pentenoate (rxn20888; gapfilling)
Malonyl-CoA + Fatty-Acyl-CoA <=> CoA + CO2 + VERY-LONG-CHAIN-FATTY-ACYL-COA (rxn20890; gapfilling)
H2O + 2-oxo-5-chloro-4-pentenoate => 5-chloro-4-hydroxy-2-oxopentanoate (rxn20891; gapfilling)
H+ + (3Z)-2-oxohex-3-enedioate => CO2 + 2-keto-4-pentenoate (rxn20892; gapfilling)
O2 + 3-Chlorocatechol => H+ + 5-chlorocarbonyl-2-hydroxy-penta-2,4-dienate (rxn20893; gapfilling)
H2O + 5-chlorocarbonyl-2-hydroxy-penta-2,4-dienate <=> 2 H+ + Cl- + 2-Hydroxymuconate (rxn20894; gapfilling)
O2 + 3-chlorobenzoate + Donor-H2 <=> Acceptor + 1-carboxy-3-chloro-4,5-dihydroxycyclohexa-2,6-diene (rxn20895; gapfilling)
O2 + 3-chlorobenzoate + Donor-H2 <=> Acceptor + 1-carboxy-3-chloro-3,4-dihydroxycyclohexa-1,5-diene (rxn20896; gapfilling)
NAD + 1-carboxy-3-chloro-4,5-dihydroxycyclohexa-2,6-diene => NADH + H+ + 5-chloro-3,4-dihydroxybenzoate (rxn20897; gapfilling)
O2 + 5-chloro-3,4-dihydroxybenzoate => H+ + 6-chloro-2-hydroxy-4-carboxymuconate-6-semialdehyde (rxn20899; gapfilling)
6-chloro-2-hydroxy-4-carboxymuconate-6-semialdehyde <=> H+ + Cl- + 2-Pyrone-4,6-dicarboxylate (rxn20900; gapfilling)
3,4-dichlorobenzoate-cis-4,5-diol <=> H+ + Cl- + 5-chloro-3,4-dihydroxybenzoate (rxn20902; gapfilling)
ATP + Glycine + Indoleacetate => PPi + AMP + H+ + IAA-Gly (rxn20903; gapfilling)
ATP + L-Isoleucine + Indoleacetate => PPi + AMP + H+ + IAA-Ile (rxn20904; gapfilling)
ATP + L-Methionine + Indoleacetate => PPi + AMP + H+ + IAA-Met (rxn20905; gapfilling)
ATP + L-Tyrosine + Indoleacetate => PPi + AMP + H+ + IAA-Tyr (rxn20906; gapfilling)
ATP + L-Tryptophan + Indoleacetate => PPi + AMP + H+ + IAA-Trp (rxn20907; gapfilling)
ATP + L-Proline + Indoleacetate => PPi + AMP + H+ + IAA-Pro (rxn20908; gapfilling)
O2 + 2 H+ + SALC => H2O + Gentisate (rxn20919; gapfilling)
H2O + Maleylpyruvate => Pyruvate + H+ + Maleate (rxn20920; gapfilling)
H2O + 3-chlorobenzoate <=> H+ + Cl- + 3-Hydroxybenzoate (rxn20921; gapfilling)
H2O + O2 + N1,N12-Diacetylspermine => H2O2 + N1-Acetylspermidine + 3-Acetamidopropanal (rxn20933; gapfilling)
Glycerol-3-phosphate + Acyl-[acyl-carrier protein] <=> ACP + ACYL-SN-GLYCEROL-3P (rxn20934; gapfilling)
H2O + O2 + N1-Acetylspermine => H2O2 + 1,3-Propanediamine + 10-oxo-5,9-diazaundecanal (rxn20938; gapfilling)
H2O2 + H+ + I- + Thyroglobulin-L-tyrosines <=> 2 H2O + Thyroglobulin-3-iodotyrosines (rxn20940; gapfilling)
H2O2 + H+ + I- + Thyroglobulin-3-iodotyrosines <=> 2 H2O + Thyroglobulin-3-5-diiodotyrosines (rxn20942; gapfilling)
H2O2 + Thyroglobulin-3-5-diiodotyrosines + Thyroglobulin-3-iodotyrosines <=> 2 H2O + H+ + Thyroglobulin-aminoacrylates + Thyroglobulin-triiodothyronines (rxn20944; gapfilling)
H2O2 + 2 Thyroglobulin-3-5-diiodotyrosines <=> 2 H2O + H+ + Thyroglobulin-L-thyroxines + Thyroglobulin-aminoacrylates (rxn20946; gapfilling)
H2O + Thyroglobulin-triiodothyronines <=> T3 + Unspecified-Degradation-Products (rxn20948; gapfilling)
H2O + Thyroglobulin-L-thyroxines <=> 3,3',5,5'-tetraiodo-L-thyronine + Unspecified-Degradation-Products (rxn20950; gapfilling)
Farnesyldiphosphate => PPi + 2 H+ + CPD-11391 (rxn20953; gapfilling)
Farnesyldiphosphate => PPi + beta-patchoulene (rxn20956; gapfilling)
Farnesyldiphosphate <=> PPi + gamma-patchoulene (rxn20957; gapfilling)
Farnesyldiphosphate <=> PPi + alpha-patchoulene (rxn20958; gapfilling)
T3 + Donor-H2 <=> H+ + I- + Acceptor + 2-amino-3-[4-(4-hydroxy-3-iodophenoxy)-3-iodophenyl]propanoic acid (rxn20962; gapfilling)
UDPglucuronate + 3,3',5,5'-tetraiodo-L-thyronine <=> UDP + H+ + L-thyroxine phenolic beta-D-glucuronide (rxn20964; gapfilling)
UDPglucuronate + T3 <=> UDP + H+ + 3,5,3'-triiodo-L-thyronine phenolic beta-D-glucuronide (rxn20965; gapfilling)
UDPglucuronate + 3,3',5,5'-tetraiodo-L-thyronine => UDP + H+ + L-thyroxine acyl beta-D-glucuronide (rxn20966; gapfilling)
UDPglucuronate + T3 => UDP + H+ + 3,5,3'-triiodo-L-thyronine acyl beta-D-glucuronide (rxn20967; gapfilling)
3,3',5,5'-tetraiodo-L-thyronine <=> TA4 (rxn20969; gapfilling)
T3 <=> 3,3',5-triiodothyroacetate (rxn20970; gapfilling)
3-iodothyronamine => 3,3',5,5'-tetraiodo-L-thyronine (rxn20971; gapfilling)
T0AM => T3 (rxn20972; gapfilling)
3-phosphoadenylylsulfate + 3,3',5,5'-tetraiodo-L-thyronine => Adenosine 3-5-bisphosphate + H+ + L-tyrosine, O-(3,5-diiodo-4-(sulfooxy)phenyl)-3,5-diiodo- (rxn20973; gapfilling)
3-phosphoadenylylsulfate + T3 => Adenosine 3-5-bisphosphate + H+ + (2S)-2-amino-3-{3,5-diiodo-4-[3-iodo-4-(sulfooxy)phenoxy]phenyl}propanoic acid (rxn20974; gapfilling)
UDPglucuronate + TA4 <=> UDP + H+ + tetraiodothyroacetate ether glucuronide (rxn20975; gapfilling)
UDPglucuronate + TA4 => UDP + tetraiodothyroacetate ester glucuronide (rxn20977; gapfilling)
UDPglucuronate + 3,3',5-triiodothyroacetate => UDP + triiodothyroacetate ester glucuronide (rxn20979; gapfilling)
UDPglucuronate + 3,3',5-triiodothyroacetate <=> UDP + H+ + triiodothyroacetate ether glucuronide (rxn20981; gapfilling)
H+ + Farnesylfarnesylgeraniol + 1,4-Dihydroxy-6-naphthoate => CO2 + PPi + 2-Demethylmenaquinol 8 (rxn20985; gapfilling)
2 NADPH + O2 + Oleate => H2O + 2 NADP + 18-Hydroxyoleate (rxn20987; gapfilling)
L-Serine + Lecithin <=> Choline + L-1-PHOSPHATIDYL-SERINE (rxn20991; gapfilling)
Glucose-1-phosphate <=> beta-D-Glucose 1-phosphate (rxn20993; gapfilling)
18-Hydroxyoleate + A-LIPID-HYDROPEROXIDE <=> 9,10-Epoxy-18-hydroxystearate + Alcohols (rxn20994; gapfilling)
Rhodopin + Acceptor <=> 1'-Hydroxy-gamma-carotene + Donor-H2 (rxn20997; gapfilling)
H2O + 1'-Hydroxy-gamma-carotene <=> 4 H+ + plectaniaxanthin (rxn20998; gapfilling)
H2O + plectaniaxanthin <=> 2 H+ + Myxol (rxn20999; gapfilling)
H2O + myxol-2' fucoside => L-Fucose + Myxol (rxn21000; gapfilling)
beta-Carotene => 4 H+ + beta,chi-carotene (rxn21001; gapfilling)
beta,chi-carotene => 4 H+ + chi,chi-carotene (rxn21002; gapfilling)
H2O + chi,chi-carotene <=> 2 H+ + 18-hydroxy-chi,chi-carotene (rxn21004; gapfilling)
H2O + 18-hydroxy-chi,chi-carotene => 5 H+ + chi,chi-caroten-18-oate (rxn21005; gapfilling)
H2O + chi,chi-caroten-18-oate <=> 2 H+ + 18'-hydroxy-chi,chi-caroten-18-oate (rxn21006; gapfilling)
H2O + 18'-hydroxy-chi,chi-caroten-18-oate => 5 H+ + chi,chi-caroten-18,18'-dioate (rxn21007; gapfilling)
2 H+ + Malonyl-acyl-carrierprotein- + Cis-Delta5-dodecenoyl-ACPs <=> CO2 + ACP + 3-oxo-cis-D7-tetradecenoyl-ACPs (rxn21008; gapfilling)
NADPH + 3-oxo-cis-D7-tetradecenoyl-ACPs <=> NADP + H+ + 3-hydroxy-cis-D7-tetraecenoyl-ACPs (rxn21009; gapfilling)
3-hydroxy-cis-D7-tetraecenoyl-ACPs <=> H2O + Trans-D3-cis-D7-tetradecenoyl-ACPs (rxn21010; gapfilling)
NADPH + H+ + Trans-D3-cis-D7-tetradecenoyl-ACPs <=> NADP + Cis-Delta7-tetradecenoyl-ACPs (rxn21011; gapfilling)
2 H+ + Malonyl-acyl-carrierprotein- + Cis-Delta7-tetradecenoyl-ACPs <=> CO2 + ACP + 3-oxo-cis-D9-hexadecenoyl-ACPs (rxn21012; gapfilling)
NADPH + 3-oxo-cis-D9-hexadecenoyl-ACPs <=> NADP + 3-hydroxy-cis-D9-hexaecenoyl-ACPs (rxn21013; gapfilling)
3-hydroxy-cis-D9-hexaecenoyl-ACPs <=> H2O + Trans-D3-cis-D9-hexadecenoyl-ACPs (rxn21014; gapfilling)
NADPH + 3 H+ + Trans-D3-cis-D9-hexadecenoyl-ACPs <=> NADP + Palmitoleoyl-ACPs (rxn21015; gapfilling)
H2O + 16:1-delta9-CoA => CoA + H+ + Palmitoleic acid (rxn21016; gapfilling)
Palmitoyl-ACP + Donor-H2 <=> Acceptor + Palmitoleoyl-ACPs (rxn21017; gapfilling)
O2 + 2 H+ + Palmitoyl-CoA + 2 FERROCYTOCHROME-B5 <=> 2 H2O + 16:1-delta9-CoA + 2 FERRICYTOCHROME-B5 (rxn21018; gapfilling)
O2 + Demethylspheroidene + Reduced-ferredoxins => H2O + demethylspheroidenone + Oxidized-ferredoxins (rxn21023; gapfilling)
3,4-dihydroxybenzoate-adenylate + Holo-AsbD-Proteins <=> AMP + H+ + 34-DHB-AsbD-Proteins (rxn21034; gapfilling)
34-DHB-AsbD-Proteins + N-citryl-spermidine <=> H+ + 3,4-dihydroxybenzoate-spermidine-citrate + Holo-AsbD-Proteins (rxn21035; gapfilling)
ATP + Spermidine + 3,4-dihydroxybenzoate-spermidine-citrate => PPi + AMP + H+ + N1-(3,4-dihydroxybenzoyl)-N8,N'8-citryl-bis(spermidine) (rxn21036; gapfilling)
34-DHB-AsbD-Proteins + N1-(3,4-dihydroxybenzoyl)-N8,N'8-citryl-bis(spermidine) <=> H2O + petrobactin (rxn21037; gapfilling)
ATP + Citrate + Spermidine => PPi + AMP + H+ + N-citryl-spermidine (rxn21038; gapfilling)
ATP + Spermidine + N-citryl-spermidine => PPi + AMP + H+ + N8,N'8-citryl-bis(spermidine) (rxn21039; gapfilling)